A mathematical model

Component c11
  values: c11 = 9000 per millilitre
  d(c11)/dtime = (-p1) * c11 - p2 * c11 - p5 * c11 + p6 * c12
Component c21
  values: c21 = 0 per millilitre
  d(c21)/dtime = p1 * c11 - p4 * c21 - p11 * c21 + p12 * c22
Component c31
  values: c31 = 0 per millilitre
  d(c31)/dtime = p2 * c11 - p3 * c31 - p7 * c31 + p8 * c32
Component c41
  values: c41 = 0 per millilitre
  d(c41)/dtime = p3 * c31 + p4 * c21 - p9 * c41 + p10 * c42
Component c51
  values: c51 = 0 per millilitre
  d(c51)/dtime = p13 * c11 - p14 * c51 + p15 * c52
Component c12
  values: c12 = 10000 per millilitre
  d(c12)/dtime = p5 * c11 - p6 * c12
Component c22
  values: c22 = 0 per millilitre
  d(c22)/dtime = p11 * c21 - p12 * c22
Component c32
  values: c32 = 0 per millilitre
  d(c32)/dtime = p7 * c31 - p8 * c32
Component c42
  values: c42 = 0 per millilitre
  d(c42)/dtime = p9 * c41 - p10 * c42
Component c52
  values: c52 = 0 per millilitre
  d(c52)/dtime = p14 * c51 - p15 * c52
Component model_parameters
  values: p1 = 0.097884 per hour, p2 = 0.08547 per hour, p3 = 0.006932 per hour, p4 = 0.050607 per hour, p5 = 5.11946 per hour, p6 = 7.98637 per hour, p7 = 1.22466 per hour, p8 = 1.48877 per hour, p9 = 0.188594 per hour, p10 = 0.162463 per hour, p11 = 2.5272 per hour, p12 = 3.0184 per hour, p13 = 0.097796 per hour, p14 = 0.35925 per hour, p15 = 2e-06 per hour

This is Model Status (CellML model, repository ModelEngineering/ExplorerSB).

Publication: PMID 18983865

Made in COR. Model runs in OpenCell to recreate results from figure 3d in published paper. This is the Phenobarbital version of the experiment.
ABSTRACT: Drug biotransformation is one of the most important parameters of preclinical screening tests for the registration of new drug candidates. Conventional existing tests rely on nonhuman models which deliver an incomplete metabolic profile of drugs due to the lack of proper CYP450 expression as seen in human liver in vivo. In order to overcome this limitation, we used an organotypical model of human primary hepatocytes for the biotransformation of the drug diazepam with special reference to metabolites in both the cell matrix phase and supernatant and its interaction of three inducers (phenobarbital, dexamethasone, aroclor 1254) in different time responses (1, 2, 4, 8, 24 h). Phenobarbital showed the strongest inducing effect in generating desmethyldiazepam and induced up to a 150 fold increase in oxazepam-content which correlates with the increased availability of the precursor metabolites (temazepam and desmethyldiazepam). Aroclor 1254 and dexamethasone had the strongest inducing effect on temazepam and the second strongest on oxazepam. The strong and overlapping inductive role of phenobarbital strengthens the participation of CYP2B6 and CYP3A in diazepam N-demethylation and CYP3A in temazepam formation. Aroclor 1254 preferentially generated temazepam due to the interaction with CYP3A and potentially CYP2C19. In parallel we represented these data in the form of a mathematical model with two compartments explaining the dynamics of diazepam metabolism with the effect of these other inducers in human primary hepatocytes. The model consists of ten differential equations, with one for each concentration c(i,j) (i=diazepam, temazepam, desmethyldiazepam, oxazepam, other metabolites) and one for each compartment (j= cell matrix phase, supernatant), respectively. The parameters p(k) (k=1, 2, 3, 4, 13) are rate constants describing the biotransformation of diazepam and its metabolites and the other parameters (k=5, 6, 7, 8, 9, 10, 11, 12, 14, 15) explain the concentration changes in the two compartments.
The complete original paper reference is cited below:
Two compartment model of diazepam biotransformation in an organotypical culture of primary human hepatocytes, Ali Acikgoz et al, 2009, Toxicology and applied pharmacology, 234, 179-191. PubMed ID: 18983865